2-(2-(4-chlorophenyl)ethoxy)adenosine
Homo sapiens, Comparative Toxicogenomics Database, MeSH C476036

2-(2-(4-chlorophenyl)ethoxy)adenosine results in decreased expression of mRNA:
- MMP14 (PMID 16783407)
